EC 3.4.14.2: dipeptidyl-peptidase II

Reaction catalysed:
- Release of an N-terminal dipeptide, Xaa-Yaa-|-, preferentially when Yaa is Ala or Pro. Substrates are oligopeptides, preferentially tripeptides
Other names: carboxytripeptidase; dipeptidyl aminopeptidase II; dipeptidyl arylamidase II; DPP II; quiescent cell proline dipeptidase
Comments:
- A lysosomal serine-type peptidase maximally active at acidic pH.
- Cleaves Lys-Ala-naphthylamide.
- Belongs to peptidase family S28.
Class: Hydrolases (EC 3.-.-.-) > Acting on peptide bonds (peptidases) (EC 3.4.-.-) > Dipeptidyl-peptidases and tripeptidyl-peptidases (EC 3.4.14.-)

Swiss-Prot proteins (3 in 3 organisms):
- Homo sapiens (Human): DPP7 (Q9UHL4)
- Mus musculus (Mouse): Dpp7 (Q9ET22)
- Rattus norvegicus (Rat): Dpp7 (Q9EPB1)
